EC 1.11.1.12: phospholipid-hydroperoxide glutathione peroxidase (BRENDA) (part 3 of 3)
Reaction: 2 glutathione +

Zhang, W.; He, Y.; Yang, Z.; Yu, J.; Chen, Y.; Zhou, C. Crystal structure of glutathione-dependent phospholipid peroxidase Hyr1 from the yeast Saccharomyces cerevisiae (2008), Proteins Struct. Funct. Genet., 73, 1058-1062.
Organisms: Saccharomyces cerevisiae
Substrates and products: specifically detoxifies phospholipid peroxide
Variants: C82S (in the presence of thioredixin system, wild-type Hyr1 can consume H2O2 rapidly, while the C82S mutant totally abolish the activity, indicating the important role of Cys82 in Trx2 specificity)
pH optimum: 8 (activity assay)
Crystal structure: the crystal structure is solved to a resolution of 2.0 A
Cloning: the open reading frame of Hyr1/YIR037W is cloned into a pET28a-derived vector for expression in Escherichia coli Rosetta DE3 cells
Purification: on a Ni-NTA column, further purified by gel filtration
Names used: glutathione-dependent phospholipid peroxidase; GPX3; Hyr1; Hyr1/YIR037W; PHGPX

Dimastrogiovanni, D.; Anselmi, M.; Miele, A.E.; Boumis, G.; Petersson, L.; Angelucci, F.; Nola, A.D.; Brunori, M.; Bellelli, A. Combining crystallography and molecular dynamics: The case of Schistosoma mansoni phospholipid glutathione peroxidase (2009), Proteins, 78, 259-270.
Organisms: Schistosoma mansoni
Natural substrates and products: glutathione + a lipid hydroperoxide -> glutathione disulfide + lipid + H2O
Substrates and products: glutathione + H2O2 -> ? (activity assay); glutathione + tert-butyl-hydroperoxide -> ? (activity assay)
Cofactors: glutathione
Metals and ions: selenium
Source tissue: integument
Variants: Sec43Cys (mutation of the selenium cysteine in the active site); Sec43Ser (mutation of the selenium cysteine in the active site)
Subunits: monomer
Molecular weight: 19400 Da (determined by gel filtration)
pH optimum: 7.4 (activity assay)
Temperature optimum: 25 °C (activity assay)
Crystal structure: the crystal structures of the Sec43Cys and Sec43Ser mutants are solved at resolutions of 1.0 A and 1.7 A, respectively
Cloning: the codon optimized gene is cloned into the vector pGex4T-1 for expression in Escherichia coli BL21DE3 cells
Purification: Sec43Cys is purified on a GSH-Sepharose column, Sec43Ser is purified by ionic exchange chromatography, the GST-tags are cleaved with bovine thrombin
Names used: class 4 GPx; phospholipid glutathione peroxidase; seleno GPx

Stradaioli, G.; Sylla, L.; Monaci, M.; Maiorino, M. Phospholipid hydroperoxide glutathione peroxidase in bull spermatozoa provides a unique marker in the quest for semen quality analysis (2009), Theriogenology, 72, 91-98.
Organisms: Bos taurus
Protein: bull, three Italian beef breeds, Chianina, Marchigiana, Romagnola
Natural substrates and products: glutathione + a lipid hydroperoxide -> glutathione disulfide + lipid + H2O
Substrates and products: glutathione + phosphatidylcholine hydroperoxide -> ? (activity assay)
Cofactors: glutathione
Metals and ions: selenium
Specific activity: 0.04 µmol/min/mg (low-PHGPx group); 0.0539 µmol/min/mg (low-PHGPx, Chianina); 0.056 µmol/min/mg (low-PHGPx, Marchigiana); 0.0746 µmol/min/mg (low-PHGPx, Romagnola); 0.13 µmol/min/mg (high-PHGPx group); 0.2242 µmol/min/mg (high-PHGPx, Chianina); 0.2447 µmol/min/mg (high-PHGPx, Romagnola); 0.2453 µmol/min/mg (high-PHGPx, Marchigiana)
Expression: up-regulated (PHGPx expression is up-regulated in spermatozoa by unknown mechanisms)
Source tissue: spermatozoon; testis
pH optimum: 7.5 (activity assay)
Temperature optimum: 23 °C (activity assay at room temperature)
Application: an assay for sperm PHGPx activity emerges as a unique tool to evaluate semen quality for sire selection
Names used: GPx4; PHGPX; phospholipid hydroperoxide glutathione peroxidase

Baseler, W.A.; Dabkowski, E.R.; Jagannathan, R.; Thapa, D.; Nichols, C.E.; Shepherd, D.L.; Croston, T.L.; Powell, M.; Razunguzwa, T.T.; Lewis, S.E.; Schnell, D.M.; Hollander, J.M. Reversal of mitochondrial proteomic loss in Type 1 diabetic heart with overexpression of phospholipid hydroperoxide glutathione peroxidase (2013), Am. J. Physiol. Regul. Integr. Comp. Physiol., 304, R553-R565.
Organisms: Mus musculus
Application: medicine (MPHGPx transgenic mice made diabetic by multiple low-dose streptozotocin injections show decreased ejection fraction and fractional shortening in diabetic hearts that is reversed with hydroperoxide glutathione peroxidase mPHDPx4 overexpression. MPHGPx overexpression increases electron transport chain function while attenuating hydrogen peroxide production and lipid peroxidation in diabetic mPHGPx interfibrillar mitochondria. mPHGPx overexpression lessens proteomic loss observed in diabetic interfibrillar mitochondria. Posttranslational modifications, including oxidations and deamidations, are attenuated with mPHGPx overexpression. Mitochondrial protein import dysfunction in diabetic interfibrillar mitochondria is reversed with mPHGPx overexpression correlating with protein import constituent preservation. Oxidative phosphorylation, tricarboxylic acid cycle, and fatty acid oxidation processes most influenced in diabetic interfibrillar mitochondria are preserved by mPHGPx overexpression)

Han, X.; Fan, Z.; Yu, Y.; Liu, S.; Hao, Y.; Huo, R.; Wei, J. Expression and characterization of recombinant human phospholipid hydroperoxide glutathione peroxidase (2013), IUBMB Life, 65, 951-956.
Organisms: Homo sapiens
Protein: D6W5Y2
Substrates and products: glutathione + H2O2 -> ? (product: protein follows a pingpong mechanism, which is similar to that of native cytosolic glutathione peroxidase, EC 1.11.1.9)
Specific activity: 30.6 µmol/min/mg (pH 7.4, 37°C)
Source tissue: hepatoma cell
Subunits: x * 21000, SDS-PAGE
Molecular weight: 21000 Da (x * 21000, SDS-PAGE)
Cloning: expresssion in HEK-293T cell
Purification: recombinant protein
Names used: GPx4

Janowski, R.; Scanu, S.; Niessing, D.; Madl, T. Crystal and solution structural studies of mouse phospholipid hydroperoxide glutathione peroxidase 4 (2016), Acta Crystallogr. Sect. F, 72, 743-749 .
Organisms: Mus musculus
Protein: Gpx4 (O70325)
Variants: U46C (selenocysteine 46 to cysteine mutant, crystallization data)
Subunits: monomer (1 * 20000, calculated, GPx4 is monomeric in solution under reducing conditions, small-angle X-ray scattering)
Crystal structure: crystal structure of the selenocysteine 46 to cysteine mutant, residues Met1 to Leu170, to 1.8 A resolution
Names used: GPx4

Yu, Y.; Song, J.; Guo, X.; Wang, S.; Yang, X.; Chen, L.; Wei, J. Characterization and structural analysis of human selenium-dependent glutathione peroxidase 4 mutant expressed in Escherichia coli (2014), Free Radic. Biol. Med., 71, 332-338 .
Organisms: Homo sapiens
Protein: GPX4 (P36969)
Localisation: mitochondrion
Variants: C2S/C10S/C37S/C66S/C75S/C107S/C148S (substitution of all Cys residues by Ser. The mutant exhibits a Ping-Pong mechanism and structure similar to that of native GPx4, the activity is similar to wild-type); substitution of residues Cys2, Cys37, Cys75, Cys107, and Cys148 with Sec leads to loss of activity. The catalytic activity of GPx4 mutants increases as the number of noncatalytic Sec residues decreases
Subunits: x * 20000, SDS-PAGE
pH optimum: 9 (mutant C2S/C10S/C37S/C66S/C75S/C107S/C148S)
Temperature optimum: 20 °C (mutant C2S/C10S/C37S/C66S/C75S/C107S/C148S)
Crystal structure: molecular modeling of mutant C2S/C10S/C37S/C66S/C75S/C107S/C148S. The catalytic tetrad consists of residues Sec46, Gln81, Trp136, and Asn137
Cloning: expression in Escherichia coli
Names used: GPx4

Moosmayer, D.; Hilpmann, A.; Hoffmann, J.; Schnirch, L.; Zimmermann, K.; Badock, V.; Furst, L.; Eaton, J.; Viswanathan, V.; Schreiber, S.; Gradl, S.; Hillig, R. Crystal structures of the selenoprotein glutathione peroxidase 4 in its apo form and in complex with the covalently bound inhibitor ML162 (2021), Acta Crystallogr. D Struct. Biol., 77, 237-248 .
Organisms: Homo sapiens
Protein: GPX4 (P36969) (isoform Gpx4)
Inhibitors (-): 2-chloro-N-(3-chloro-4-methoxyphenyl)-N-[(1S)-2-(phenylethylethylamino)-2-oxo-1-(thiophen-2-yl)ethyl]acetamide (i.e. ML162)
Variants: C66S (mutation of the second reactive Cys residue, crystallization data)
Crystal structure: structure of the wild-type form of GPX4 at 1.0 A resolution and in complex with inhibitor 2-chloro-N-(3-chloro-4-methoxyphenyl)-N-[(1S)-2-(phenylethylethylamino)-2-oxo-1-(thiophen-2-yl)ethyl]acetamide. Active site residue is Sec46
Cloning: expression in HEK293-6E cell
Names used: GPx4

Ferro, D.; Bakiu, R.; Pucciarelli, S.; Miceli, C.; Vallesi, A.; Irato, P.; Santovito, G. Molecular characterization, protein-protein interaction network, and evolution of four glutathione peroxidases from Tetrahymena thermophila (2020), Antioxidants (Basel), 9, 1-15 .
Organisms: Tetrahymena thermophila, Tetrahymena thermophila SB210
Protein: TTHERM_00661720 (I7LVV4) (isoform Gpx11) [Tetrahymena thermophila, Tetrahymena thermophila SB210]
Expression: up-regulated (expression is increased after treatment with copper ions) [Tetrahymena thermophila]
Names used: TTHERM_00661720 [Tetrahymena thermophila]

Corteselli, E.M.; Gibbs-Flournoy, E.; Simmons, S.O.; Bromberg, P.; Gold, A.; Samet, J.M. Long chain lipid hydroperoxides increase the glutathione redox potential through glutathione peroxidase 4 (2019), Biochim. Biophys. Acta, 1863, 950-959 .
Organisms: Homo sapiens
Protein: GPX4 (P36969)
Natural substrates and products: 2 glutathione + a hydroperoxy-fatty-acyl-[lipid] -> glutathione disulfide + a hydroxy-fatty-acyl-[lipid] + H2O
Substrates and products: different isomers of the hydroperoxide hydroperoxy-octadecadienoic acid (HpODE) are formed depending on whether linoleic acid is subjected to enzymatic, free radical, or non-radical attack
Activators (+): 9-hydroperoxy-10E,12Z-octadecadienoic acid (9-HpODE, induces a dose-dependent intracellular increase in GSH oxidation that is independent of intracellular H2O2 production and is mediated by glutathione peroxidase 4 (GPx4) in BEAS-2B cells. Glucose deprivation potentiates the oxidative effect of 9-HpODE on GSH and inhibits its recovery)
Function: metabolism (glutathione (GSH) is the most abundant intracellular antioxidant, with millimolar concentrations present in the cytosol of most cell types. The ratio of oxidized (GSSG) to reduced glutathione, which defines the glutathione redox potential (EGSH) in the Nernst equation, is an important indicator of overall cellular oxidative state. Under homeostatic conditions, the EGSH reflects a ratio of GSH:GSSG of 100:1. roGFP is a genetically encoded fluorogenic sensor that has been used in a variety of cell types for real-time assessments of the EGSH. roGFP has been shown to equilibrate with EGSH through a redox relay that is initiated by hydrogen peroxide (H2O2) and involves the participation of the enzymes GPx, glutaredoxin (Grx), and glutathione reductase (GR)); physiological function (linoleic acid is present in the surfactant lining the airway epithelium, where it is a target of lipid peroxidation by oxidizing air pollutants such as ozone. 9-hydroperoxy-10E,12Z-octadecadienoic acid (9-HpODE) is a product of linoleic acid peroxidation that can be generated enzymatically or via radical or non-radical mediated oxidation. Exposure of human airway epithelial cells (HAEC) to 9-HpODE results in an alteration of intracellular EGSH. Enzyme glutathione peroxidase 4, GPx4, is involved in the initiation of GSH oxidation in human aortic endothelial cells (HAEC) by 9-hydroperoxy-10E,12Z-octadecadienoic acid (9-HpODE), but not in GSH oxidation induction by H2O2 or the low molecular weight alkyl tert-butyl hydroperoxide (TBH). 9-Hydroperoxy-10E,12Z-octadecadienoic acid (9-HpODE) is a product of linoleic acid peroxidation that can be generated enzymatically or via radical or non-radical mediated oxidation. Long chain lipid hydroperoxides can directly alter cytosolic EGSH independent of secondary lipid oxidation products or H2O2 production. NADPH has a protective role against 9-HpODE induced EGSH changes. GPx4 is involved specifically in the reduction of long-chain lipid hydroperoxides, leading to GSH oxidation. The same concentration of 9-hydroxy-10E,12Z-octadecadienoic acid (9-HODE), the reduced product of 9-HpODE, does not result in GSH oxidation, as reported by roGFP, over the same period. Exposure to 9-HpODE causes a dose-dependent increase in GSH oxidation in HAEC that is independent of intracellular or extracellular H2O2 production and is exacerbated by NADPH depletion)
Source tissue: BEAS-2B cell (subclone s6, SV40 large T antigen-transformed human airway epithelial cells)
Variants: enzyme silencing of glutathione peroxidase 4 by shRNA hairpin oligonucleotides, designed by selecting an 18-nt site from the human GPx4 complete mRNA (NCBI Accession: BC046163.1) optimized for siRNA targeting of GPx4 mRNA (S080) or a random 18-nt sequence (scramble) with no predicted homology to human genomic or transcript sequences. The cloning strategy nests the shRNA fragments between 5' and 3' miRNA30 adaptors within the 3' untranslated region of a polycistronic red fluorescent protein reporter gene under the control of a CMV promoter. Stable expression of the GPx4 knockdown, and stable expression of genetically encoded fluorescent reporters attained via lentiviral transduction of BEAS-2B cells. Lentivirus encoding roGFP2 or HyPer is incubated for 4 hr with wild-type BEAS-2B cells in keratinocyte basal media (KBM) using a multiplicity of infection of 2-5
Cloning: recombinant enzyme expression in HEK-293T cells
Purification: recombinant enzyme partially from HEK-293T cells by ultrafiltration
Names used: glutathione peroxidase 4; GPx4

Kruemmel, B.; Ploetz, T.; Joerns, A.; Lenzen, S.; Mehmeti, I. The central role of glutathione peroxidase 4 in the regulation of ferroptosis and its implications for pro-inflammatory cytokine-mediated beta-cell death (2021), Biochim. Biophys. Acta, 1867, 166114 .
Organisms: Rattus norvegicus, Rattus norvegicus Lewis-1AR1
Protein: Gpx4 (P36970) (male rats) [Rattus norvegicus, Rattus norvegicus Lewis-1AR1]
Natural substrates and products: 2 glutathione + a hydroperoxy-fatty-acyl-[lipid] -> glutathione disulfide + a hydroxy-fatty-acyl-[lipid] + H2O [Rattus norvegicus, Rattus norvegicus Lewis-1AR1]
Substrates and products: 2 glutathione + tert-butyl hydroperoxide -> glutathione disulfide + tert-butyl hydroxide + H2O [Rattus norvegicus, Rattus norvegicus Lewis-1AR1]; total GPx activity is determined in a photometric NADPH-coupled assay using tert-BHP as the substrate. The decrease of NADPH absorbance is monitored at 340 nm [Rattus norvegicus, Rattus norvegicus Lewis-1AR1]
Inhibitors (-): (1S,3R)-RSL3 (a selective GPx4 inhibitor, causes a decrease in intracellular ATP levels after 24 h in primary pancreatic rat islets) [Rattus norvegicus]; ferrostatin-1 (along with the prevention of beta-cell death, siGPx4-mediated induction of lipid peroxidation and ATP depletion are reduced significantly in the presence of ferroptosis inhibitor ferrostatin-1 at 0.001 mM) [Rattus norvegicus]
Function: malfunction (silencing of GPx4 by RNA interference and exposure to tert-butyl hydroperoxide (tert-BHP) causes ferroptosis in rat pancreatic beta-cells as evidenced by non-apoptotic cell death in association with increased lipid peroxidation, disturbs ATP synthesis, and reduces GSH content and GPx4 degradation. GPx4 overexpression as well as the ferroptosis inhibitor ferrostatin-1 effectively attenuate beta-cell death induced by tert-BHP. siGPx4- transfected INS-1E cells start to die 96 h post-transfection due to GPx4 deficiency, overview. Overexpression of GPx4 in insulin-producing RINm5F cells prevents tert-BHP-induced cell death) [Rattus norvegicus]; metabolism (beta-cell toxic cytokines did not induce ferroptosis although beta-cells underwent cell death. Inhibition of iNOS by Nomega-nitro-L-arginine however led to a massive lipid peroxidation upon exposure to pro-inflammatory cytokines. Hence, nitric oxide produced during pro-inflammatory cytokine action prevents the induction of ferroptosis, thereby favouring apoptosis as a primary cell death mechanism. The extraordinarily high abundance of the phospholipid hydroperoxidase GPx4 in beta-cells in contrast to the very low expression in other islet cell types points to a susceptibility of beta-cells to the accumulation of toxic lipid peroxides. No involvement of ferroptosis as an alternative beta-cell death mode under pro-inflammatory cytokine attack) [Rattus norvegicus]; physiological function (central role of antioxidative enzyme glutathione peroxidase 4 in the regulation of ferroptosis and its implications for pro-inflammatory cytokine-mediated beta-cell death. GPx4 is indispensable for beta-cell function under physiological conditions) [Rattus norvegicus]
Localisation: mitochondrial inner membrane [Rattus norvegicus]; mitochondrial outer membrane [Rattus norvegicus]
Source tissue: INS-1E cell [Rattus norvegicus]; liver [Rattus norvegicus]; In situ RT-PCR analyses of GPx4 in rat pancreas sections, immunohistochemic analysis [Rattus norvegicus]; pancreatic beta cell (insulin-producing beta-cells and primary islets. Pancreatic beta-cells are endowed with a unique high expression level of GPx4, while GPx4 expression is significantly lower in insulin-producing RINm5F cells) [Rattus norvegicus]; pancreatic islet cell (assessment of GPx4 expression in different pancreatic islet cell types reveals a predominant expression in beta-cells) [Rattus norvegicus]
Variants: silencing of GPx4 by RNA interference, siRNA-mediated knockdown of GPx4 in insulin-producing beta-cells. Overexpression of GPx4 in insulin-producing RINm5F cells prevents tert-BHP-induced cell death. GPx4 overexpression provides minor protection of insulin-producing RINm5F cells against pro-inflammatory cytokines [Rattus norvegicus]
Temperature optimum: 37 °C (assay at) [Rattus norvegicus]
Cloning: gene Gpx4, quantitative real-time PCR expression analysis and absolute quantification of GPx4, recombinant overexpression of hGPx4 in insulin-producing RINm5F cells and in INS-1E cells [Rattus norvegicus]
Names used: glutathione peroxidase 4 [Rattus norvegicus]; GPx4 [Rattus norvegicus]; PHGPX (UniProt) [Rattus norvegicus]; phospholipid hydroperoxidase [Rattus norvegicus]; phospholipid hydroperoxide glutathione peroxidase (UniProt) [Rattus norvegicus]

Borchert, A.; Kalms, J.; Roth, S.; Rademacher, M.; Schmidt, A.; Holzhutter, H.; Kuhn, H.; Scheerer, P. Crystal structure and functional characterization of selenocysteine-containing glutathione peroxidase 4 suggests an alternative mechanism of peroxide reduction (2018), Biochim. Biophys. Acta Mol. Cell Biol. Lipids, 1863, 1095-1107 .
Organisms: Homo sapiens
Protein: GPX4 (P36969) (isoform Gpx4)
Substrates and products: 2 glutathione + H2O2 -> glutathione disulfide + 2 H2O; 2 glutathione + phosphatidylcholine hydroperoxide -> glutathione disulfide + ? + H2O; 2 glutathione + tert-butyl hydroperoxide -> glutathione disulfide + 2-methylpropan-2-ol + H2O
Metals and ions: selenium (about 50% selenium incorporation, recombinant protein)
kcat: 5.1 s-1 for tert-butyl hydroperoxide (pH 7.4, 37°C); 9.2 s-1 for phosphatidylcholine hydroperoxide (pH 7.4, 37°C); 20.6 s-1 for H2O2 (pH 7.4, 37°C)
Specific activity: 14 µmol/min/mg (substrate tert-butyl hydroperoxide, pH 7.4, 37°C); 25 µmol/min/mg (substrate phosphatidylcholine hydroperoxide, pH 7.4, 37°C); 56 µmol/min/mg (substrate H2O2, pH 7.4, 37°C)
Variants: Q81A (no residual activity); Q81E (no residual activity); Q81L (no residual activity); U46A (no residual activity); U46C (less than 1 % of residual activity); U46S (no residual activity); W136A (almost complete loss of activity); W136F (almost complete loss of activity)
Subunits: x * 23000, SDS-PAGE, recombinant protein
pH optimum: 8
Temperature optimum: 35 °C
Temperature range: 45 °C (less than 10% of maximum activity)
Crystal structure: structure of recombinant protein, at 1.3 A resolution. Data indicate a monomeric protein, which contains the catalytic selenium at the redox level of the seleninic acid. The presumed catalytic triad consists of residues Sec(Cys)46, Gln81 and Trp136. The triad is localized at a flat impression of the protein surface
Cloning: expression in a cysteine-auxotrophic Escherichia coli strain
Names used: GPx4

Jelinek, A.; Heyder, L.; Daude, M.; Plessner, M.; Krippner, S.; Grosse, R.; Diederich, W.E.; Culmsee, C. Mitochondrial rescue prevents glutathione peroxidase-dependent ferroptosis (2018), Free Radic. Biol. Med., 117, 45-57 .
Organisms: Mus musculus
Protein: Gpx4 (O70325)
Natural substrates and products: 2 glutathione + a hydroperoxy-fatty-acyl-[lipid] -> glutathione disulfide + a hydroxy-fatty-acyl-[lipid] + H2O
Inhibitors (-): (1S,3R)-RSL3 (disrupts mitochondrial morphology and provokes strong mitochondrial impairment); RSL3 (a selective GPx4 inhibitor, mediates concentration-dependent inhibition of GPX4, lipid peroxidation, enhanced mitochondrial fragmentation, loss of mitochondrial membrane potential, and reduced mitochondrial respiration. Ferroptosis inhibitors, such as deferoxamine, ferrostatin-1 and liproxstatin-1, but also CRISPR/Cas9 Bid knockout and the BID inhibitor BI-6c9 protect against RSL3 toxicity. Cell toxicity of the different RSL3 isomers in HT22 wild-type cells, overview)
Function: malfunction (ferroptosis is an oxidative form of regulated necrotic cell death featuring glutathione (GSH) depletion, disrupted glutathione peroxidase-4 (GPX4) redox defense and detrimental lipid reactive oxygen species (ROS) formation. Mitochondrial damage in models of oxidative glutamate toxicity, glutathione peroxidase depletion, and ferroptosis. (1S,3R)-RSL3, a selective GPx4 inhibitor, mediates concentration-dependent inhibition of GPX4, lipid peroxidation, enhanced mitochondrial fragmentation, loss of mitochondrial membrane potential, and reduced mitochondrial respiration. Ferroptosis inhibitors, such as deferoxamine, ferrostatin-1 and liproxstatin-1, but also CRISPR/Cas9 Bid knockout and the BID inhibitor BI-6c9 protect against RSL3 toxicity. The mitochondria-targeted ROS scavenger mitoquinone (MitoQ) preserves mitochondrial integrity and function, and cell viability despite significant loss of GPX4 expression and associated increases in general lipid peroxidation after exposure to RSL3. BID inhibitor BI-6c9 and ferroptosis inhibitors abrogate 1S, 3R-RSL3 induced cell death, phenotypes, overview); metabolism (mitochondrial rescue prevents glutathione peroxidase-dependent ferroptosis)
Localisation: mitochondrial membrane
Source tissue: brain; fibroblast (mouse embryonic fibroblasts); HT-22 cell; neuron
Names used: GPx4

Krehelova, A.; Kovarikova, V.; Domorakova, I.; Solar, P.; Pastornicka, A.; Pavliuk-Karachevtseva, A.; Rybarova, S.; Hodorova, I.; Mihalik, J. Characterization of glutathione peroxidase 4 in rat oocytes, preimplantation embryos, and selected maternal tissues during early development and implantation (2021), Int. J. Mol. Sci., 22, 5174 .
Organisms: Rattus norvegicus
Protein: Gpx4 (P36970) (isoform Gpx4)
Source tissue: blastocyte (in the blastomeres, Gpx4 granules are formed, and in the blastocysts, even clusters are present mainly around the cell nuclei); blastomere (in the blastomeres, Gpx4 granules are formed, and in the blastocysts, even clusters are present mainly around the cell nuclei); oocyte (in the oocytes, Gpx4 is homogeneously diffused); ovary (Gpx4 is found inside the ovary in the corpus luteum, stroma, follicles, and blood vessels); oviduct (the enzyme is present in the epithelium, stroma, blood vessels, and smooth muscles of oviduct); uterus (Gpx4 is found in the endometrium, myometrium, blood vessels, and stroma of uterus)
Names used: GPx4

Gao, S.Q.; Liu, J.Q.; Han, Y.L.; Deji, Q.Z.; Zhaba, W.D.; Deng, H.J.; Liu, X.L.; Zhou, M.L. Neuroprotective role of glutathione peroxidase 4 in experimental subarachnoid hemorrhage models (2020), Life Sci., 257, 118050 .
Organisms: Rattus norvegicus, Rattus norvegicus Sprague-Dawley
Protein: Gpx4 (P36970) (male rats) [Rattus norvegicus, Rattus norvegicus Sprague-Dawley]
Natural substrates and products: 2 glutathione + a hydroperoxy-fatty-acyl-[lipid] -> glutathione disulfide + a hydroxy-fatty-acyl-[lipid] + H2O [Rattus norvegicus, Rattus norvegicus Sprague-Dawley]
Function: malfunction (decrease of GPX4 expression potentially plays an important role in ferroptosis during early brain injury after SAH. Overexpression of GPX4 significantly reduces lipid peroxidation and cell death in the experimental SAH models both in vivo. Overexpression of GPX4 has a neuroprotective effect after SAH. Overexpression of GPX4 ameliorates brain edema and neurological deficits at 24 h after SAH) [Rattus norvegicus]; physiological function (early brain injury is an essential pathological process after subarachnoid hemorrhage (SAH), with many cell death modalities. Ferroptosis is a regulated cell death caused by the iron-dependent accumulation of lipid peroxidation, which can be prevented by glutathione peroxidase 4 (GPX4), role of GPX4 in neuronal cell death, overview. Among the various mechanisms of early brain injury, lipid peroxidation is an important mechanism and is closely related to a poor clinical outcome. The generation of oxidized phospholipid (oxPL) species plays a crucial role in ferroptosis13. Glutathione peroxidase 4 (GPX4) inhibits ferroptosis by acting as the sole enzyme to convert hydroperoxides into nontoxic lipid alcohols) [Rattus norvegicus]
Expression: down-regulated (subarachnoid hemorrhage (SAH) reduces enzyme expression) [Rattus norvegicus]
Source tissue: brain [Rattus norvegicus]; cerebral cortex [Rattus norvegicus]; neuron (endogenous GPX4 is mainly expressed in neurons, usage of primary cultured cortical neurons) [Rattus norvegicus]
Variants: replication-deficient human adenovirus containing rat GPX4 cDNA (adenovirus GPX4 [Ad-GPX4]) is used to overexpress GPX4 in rats by injection into the right lateral ventricle of the brain of male Sprague-Dawley rats [Rattus norvegicus]
Names used: glutathione peroxidase 4 [Rattus norvegicus]

Wang, Z.; Zhang, P.; Shao, Y.; Xu, T.; Jia, X.; Zhang, X.; Si, W.; Jia, J. Molecular cloning and the expression pattern of a phospholipid hydroperoxide glutathione peroxidase in Kalidium foliatum under NaCl treatment (2020), Russ. J. Plant Physiol., 67, 750-757 .
Organisms: Kalidium foliatum
Function: physiological function (glutathione peroxidases (GPXs) catalyzes the conversion of H2O2 or hydroperoxide to water or ethanol, and are generally considered to be the principal antioxidant enzymes for hydrogen peroxide (H2O2) detoxification. GPXs are ROS scavengers, the gene expression and enzyme activities of GPX in plant are often induced by abiotic stresses such as H2O2 and salinity treatment)
Expression: up-regulated (KfPHGPx expression can be markedly induced by moderate salt treatment, best at 250 mM/l)
Source tissue: leaf; seedling
pH optimum: 8 (assay at)
Temperature optimum: 27 °C (assay at)
Cloning: gene KfPHGPx, DNA and amino acid sequence determination and analysis, reverse transcription PCR expression analysis, the KfPHGPx expression patterns are analysed using semi-quantitative RT-PCR and real-time PCR, sequence comparisons and phylogenetic tree
Names used: PHGPX; phospholipid hydroperoxide glutathione peroxidase